RPL29P9 (Homo sapiens): relations recorded in Comparative Toxicogenomics Database

RPL29P9 is affected by chloropicrin [PMID 26352163].